MNXR199144: reaction in the MetaNetX namespace

Reaction: (3S,4R)-Tetrahydrodaidzein = equol
Not balanced or not checked.
Compounds:
- (3S,4R)-Tetrahydrodaidzein (MNXM1132906; keggC:C22558), C15H14O4, charge 0, SMILES OC1=CC=C([C@H]2COC3=C(C=CC(O)=C3)[C@@H]2O)C=C1
- equol (MNXM737658; chebi:34741), C15H14O3, charge 0, SMILES OC1=CC=C([C@H]2COC3=CC(O)=CC=C3C2)C=C1

The same reaction in each source database:
- KEGG R13057: (3S,4R)-Tetrahydrodaidzein <=> Equol
